# stationary-phase-induced ribosome-associated protein
KEGG ortholog K02972
Symbol: sra

[Functional classification]
KEGG Orthology (KO) > Brite Hierarchies > Protein families: genetic information processing > Ribosome biogenesis
Ribosome biogenesis > Prokaryotic type > Other maturation factors

[Genes in model organisms]
Escherichia coli K-12 MG1655: sra

[References]
Bubunenko M et al. Essentiality of ribosomal and transcription antitermination proteins analyzed by systematic gene replacement in Escherichia coli. J Bacteriol 189:2844-53 (2007) PMID:17277072
